Pathway: nitrate reduction (assimilation)
Organism: Escherichia coli O139:H28 (strain E24377A / ETEC)

Class: Nitrogen metabolism

Member: Cytochrome c-552, gene nrfA (EcE24377A_4626), UniProt A7ZUU5, EC 1.7.2.2
  6 Fe(III)-[cytochrome c] + NH4(+) + 2 H2O = 6 Fe(II)-[cytochrome c] + nitrite + 8 H(+) [RHEA:13089]
  Cofactors: Ca(2+), heme c
  Location: Periplasm
  Function: Catalyzes the reduction of nitrite to ammonia, consuming six electrons in the process.
  Evidence for the pathway: by sequence model
